One subsystem of Published model iPP668, a genome-scale metabolic model of an organism that the file does not name: 1 reaction.
The model file names no subsystems; reactions are grouped by the subsystem or pathway that their identifiers have in BiGG, VMH, KEGG or MetaCyc, so a group may be only a fragment of its pathway.

1. Pyruvate carboxylase, EC 6.4.1.1
   atp + hco3 + pyr → adp + h + oaa + pi  (cytoplasm)

Subsystem: TCA cycle